Organism: Homo sapiens
Type: enzyme
Location: Cytoplasmic
General function: Involved in hydrolase activity, hydrolyzing O-glycosyl compounds
Specific function: Hydrolysis of terminal non-reducing beta-D- galactose residues in beta-D-galactosides
Domains: Glyco_hydro_35 (PF01301)

## Reactions
reaction R01678 (experimental data)
beta-D-Galactosyl-(1->4)-beta-D-glucosyl-(1<->1)-ceramide + Water = beta-D-Glucosyl-(1<->1)-ceramide + beta-D-Galactose (experimental data; R03355)
D-Galactosyl-N-acetyl-D-galactosaminyl-(N-acetylneuraminyl)-D-galactosyl-D-glucosylceramide + Water = N-Acetyl-D-galactosaminyl-(N-acetylneuraminyl)-D-galactosyl-D-glucosylceramide + beta-D-Galactose (experimental data; R04633)
reaction R06010 (experimental data)
reaction R07807 (experimental data)
2-(3,4-dihydroxyphenyl)-5,7-dihydroxy-3-{[3,4,5-trihydroxy-6-(hydroxymethyl)oxan-2-yl]oxy}-4H-chromen-4-one = Quercetin (predicted data)

## Associated metabolites
beta-D-Galactose

## Gene Ontology
Function: hydrolase activity, acting on glycosyl bonds; hydrolase activity, hydrolyzing o-glycosyl compounds; cation binding; ion binding; binding; catalytic activity; hydrolase activity
Process: carbohydrate metabolic process; primary metabolic process; metabolic process

## References
PMID 8125298, PMID 9373149

Protein: Beta-galactosidase (UniProt Q53G40, HMDBP10707)